Pathway figure: The Heme Biosynthetic Pathway of the Obligate Wolbachia Endosymbiont of Brugia malayi as a Potential Anti-filarial Drug Target
Paper: The Heme Biosynthetic Pathway of the Obligate Wolbachia Endosymbiont of Brugia malayi as a Potential Anti-filarial Drug Target. Bo Wu, et al. PLoS Negl Trop Dis. 2009 Jul;3(7):e475. PMC2703803, F1
Text mining of the figure suggests these Homo sapiens genes: ALAD, FLT4, UROS, UROD, CPO

Caption: The text in the boxes indicates the eukaryotic/prokaryotic/Wolbachia gene name. The asterisk indicates the gene missing in Wolbachia genome (PPO). ALAS, 5-aminolevulinate synthase (EC 2.3.1.37); ALAD, 5-aminolevulinate dehydratase (also known as PBGS, porphobilinogen synthase, EC 4.2.1.24); PBGD, porphobilinogen deaminase (EC 4.1.3.8); UROS, uroporphyrinogen-III synthase (EC 4.2.1.75); UROD, uroporphyrinogen-III decarboxylase (EC 4.1.1.37); CPO, coproporphyrinogen-IX oxidase (EC 1.11.1.10); PPO, protoporphyrinogen-IX oxidase (EC 1.3.3.4); FC, ferrochelatase (EC 4.99.1.1); SA, ALAD inhibitor Succinyl acetone; NMMP, FC inhibitor N-methyl mesoporphyrin.
